MNXR203188: reaction in the MetaNetX namespace

Reaction: 3-hydroxybenzaldehyde + H2O2 = 3-hydroxybenzyl alcohol + O2
Mass and charge balanced.
Compounds:
- 3-hydroxybenzaldehyde (MNXM2483; chebi:16207), C7H6O2, charge 0, SMILES O=CC1=CC(O)=CC=C1
- H2O2 (MNXM732620; chebi:16240), H2O2, charge 0, SMILES [H]OO[H]
- 3-hydroxybenzyl alcohol (MNXM2785; chebi:17069), C7H8O2, charge 0, SMILES OCC1=CC(O)=CC=C1
- O2 (MNXM735438; chebi:15379), O2, charge 0, SMILES O=O

The same reaction in each source database:
- Rhea 80447: 3-hydroxybenzyl alcohol + O2 = 3-hydroxybenzaldehyde + H2O2
